Reaction: 1,3-Dihydroxy-N-methylacridone <=> Acronycine
KEGG reaction R08471

Equation
1,3-Dihydroxy-N-methylacridone <=> Acronycine

Compounds
* Acronycine (C10632, C20H19NO3)
* 1,3-Dihydroxy-N-methylacridone (C12093, C14H11NO3)

Substrate-product pairs
* Acronycine / 1,3-Dihydroxy-N-methylacridone (RC02252)

Pathways
* Biosynthesis of various alkaloids (map00996)
* Biosynthesis of secondary metabolites (map01110)

Comment
* multi-step reaction (methyltransfer, prenyltransfer and cyclizing)
* incomplete reaction
